Relations between molecules in a Homo sapiens pathway from INOH.
The pairs below are inferred automatically from reactions and complexes. Any citations are for those, not for the pair itself. Where INOH names a whole class, such as kinases, every member is listed, tested or not.

- 1D-myo-inositol 1,4,5-trisphosphate affects ITPR1 [PMID 13678960, 15343367, 33408296]; ITPR3 [PMID 13678960, 15343367].
- Each of ITPR1, ITPR3 controls transport of the chemical Ca ++, calcium(II) [PMID 11672421, 11752597, 12461567, 13678960, 15343367].

Genes (2): ITPR1, ITPR3
Small molecules (3): 1D-myo-inositol 1,4,5-trisphosphate; Ca ++; calcium(II)

Pathway: Cytosolic calcium ion concentration elevation (through IP3 receptor) ( GPCR signaling (G alpha q) )